Pathway: L-methionine biosynthesis via de novo pathway
Organism: Pseudomonas putida (strain ATCC 700007 / DSM 6899 / JCM 31910 / BCRC 17059 / LMG 24140 / F1)

Class: Amino-acid biosynthesis

Sub-pathway: O-succinyl-L-homoserine from L-homoserine
Step 1 of 1: Homoserine O-succinyltransferase, gene metXS (Pput_4970), UniProt A5WAD0, EC 2.3.1.46
  L-homoserine + succinyl-CoA = O-succinyl-L-homoserine + CoA [RHEA:22008]
  Location: Cytoplasm
  Evidence for the pathway: by sequence model
